Sulfur Dioxide
Mus musculus, Comparative Toxicogenomics Database, MeSH D013458

Sulfur Dioxide results in decreased expression of protein:
- Cdh2, Cldn11, Ctnna1, Dsg2, Gja1 (PMID 27237588)
- Pparg (PMID 26209559)

Sulfur Dioxide results in decreased expression of mRNA:
- Bcl2, Lhcgr (PMID 30195209)
- Dsg2 (PMID 27237588)

Sulfur Dioxide results in decreased activity of protein:
- Casp3 (PMID 30195209)

Sulfur Dioxide results in increased expression of protein:
- Ptgs2 (PMID 26209559)

Sulfur Dioxide results in increased phosphorylation of protein:
- Rela (PMID 26209559)

Interactions in context:
- [Air Pollutants results in increased abundance of [Carbon Monoxide co-treated with Nitrogen Oxides co-treated with Sulfur Dioxide]] which results in increased expression of AGR2 mRNA (PMID 29621558)
- [Air Pollutants results in increased abundance of [Carbon Monoxide co-treated with Nitrogen Oxides co-treated with Sulfur Dioxide]] which results in decreased expression of AREG mRNA (PMID 29621558)
- [Particulate Matter co-treated with Sulfur Dioxide co-treated with Nitrogen Dioxide] results in increased expression of BAX protein (PMID 27521637)
- [Sulfur Dioxide co-treated with sodium arsenite] results in increased expression of BAX mRNA (PMID 30195209)
- [Sulfur Dioxide co-treated with sodium arsenite] results in decreased expression of BCL2 mRNA (PMID 30195209)
- CNR1 protein affects the reaction [JZL 184 inhibits the reaction [Sulfur Dioxide results in increased cleavage of and results in increased activity of CASP3 protein]] (PMID 26209559)
- JZL 184 inhibits the reaction [Sulfur Dioxide results in increased cleavage of and results in increased activity of CASP3 protein] (PMID 26209559)
- Rimonabant inhibits the reaction [JZL 184 inhibits the reaction [Sulfur Dioxide results in increased cleavage of and results in increased activity of CASP3 protein]] (PMID 26209559)
- [Sulfur Dioxide co-treated with sodium arsenite] results in increased activity of CASP3 protein (PMID 30195209)
- Sulfur Dioxide results in increased cleavage of and results in increased activity of CASP3 protein (PMID 26209559)
- [Air Pollutants results in increased abundance of [Carbon Monoxide co-treated with Nitrogen Oxides co-treated with Sulfur Dioxide]] which results in decreased expression of CCL1 mRNA (PMID 29621558)
- [Sodium Fluoride co-treated with Sulfur Dioxide] results in decreased expression of CDH2 protein (PMID 27237588)
- [Air Pollutants results in increased abundance of [Carbon Monoxide co-treated with Nitrogen Oxides co-treated with Sulfur Dioxide]] which results in increased expression of CLCA1 mRNA (PMID 29621558)
- [Sodium Fluoride co-treated with Sulfur Dioxide] results in decreased expression of CLDN11 protein (PMID 27237588)
- CNR1 protein affects the reaction [glyceryl 2-arachidonate inhibits the reaction [Sulfur Dioxide results in increased expression of PTGS2 protein]] (PMID 26209559)
- CNR1 protein affects the reaction [JZL 184 inhibits the reaction [Sulfur Dioxide results in increased expression of PTGS2 protein]] (PMID 26209559)
- CNR1 protein affects the reaction [JZL 184 inhibits the reaction [Sulfur Dioxide results in increased phosphorylation of RELA protein]] (PMID 26209559)
- [Air Pollutants results in increased abundance of [Carbon Monoxide co-treated with Nitrogen Oxides co-treated with Sulfur Dioxide]] which results in increased expression of COL11A1 mRNA (PMID 29621558)
- [Sodium Fluoride co-treated with Sulfur Dioxide] results in decreased expression of CTNNA1 protein (PMID 27237588)
- [Air Pollutants results in increased abundance of [Carbon Monoxide co-treated with Nitrogen Oxides co-treated with Sulfur Dioxide]] which results in increased expression of CXCL11 mRNA (PMID 29621558)
- [Particulate Matter co-treated with Sulfur Dioxide co-treated with Nitrogen Dioxide] results in increased expression of DNM1L protein (PMID 27521637)
- [Sodium Fluoride co-treated with Sulfur Dioxide] results in decreased expression of DSG2 mRNA (PMID 27237588)
- [Sodium Fluoride co-treated with Sulfur Dioxide] results in decreased expression of DSG2 protein (PMID 27237588)
- [Particulate Matter co-treated with Sulfur Dioxide co-treated with Nitrogen Dioxide] results in increased expression of EDN1 protein (PMID 30090456)
- [Particulate Matter co-treated with Sulfur Dioxide co-treated with Nitrogen Dioxide] results in increased expression of FIS1 protein (PMID 27521637)
- [Sodium Fluoride co-treated with Sulfur Dioxide] results in decreased expression of GJA1 protein (PMID 27237588)
- [Air Pollutants results in increased abundance of [Carbon Monoxide co-treated with Nitrogen Oxides co-treated with Sulfur Dioxide]] which results in decreased expression of IFNG protein (PMID 29621558)
- [Air Pollutants results in increased abundance of [Carbon Monoxide co-treated with Nitrogen Oxides co-treated with Sulfur Dioxide]] which results in decreased expression of IL13 mRNA (PMID 29621558)
- [Air Pollutants results in increased abundance of [Carbon Monoxide co-treated with Nitrogen Oxides co-treated with Sulfur Dioxide]] which results in increased expression of IL17A protein (PMID 29621558)
- [Air Pollutants results in increased abundance of [Carbon Monoxide co-treated with Nitrogen Oxides co-treated with Sulfur Dioxide]] which results in increased expression of IL4 protein (PMID 29621558)
- [Sulfur Dioxide co-treated with sodium arsenite] results in decreased expression of LHCGR mRNA (PMID 30195209)
- [Particulate Matter co-treated with Sulfur Dioxide co-treated with Nitrogen Dioxide] results in decreased expression of MFN1 protein (PMID 27521637)
- [Particulate Matter co-treated with Sulfur Dioxide co-treated with Nitrogen Dioxide] results in decreased expression of MFN2 protein (PMID 27521637)
- [Particulate Matter co-treated with Sulfur Dioxide co-treated with Nitrogen Dioxide] results in increased expression of MIR1249 mRNA (PMID 30090456)
- [Particulate Matter co-treated with Sulfur Dioxide co-treated with Nitrogen Dioxide] results in decreased expression of MIR185 mRNA (PMID 30090456)
- [Particulate Matter co-treated with Sulfur Dioxide co-treated with Nitrogen Dioxide] results in decreased expression of MIR1894 mRNA (PMID 30090456)
- [Particulate Matter co-treated with Sulfur Dioxide co-treated with Nitrogen Dioxide] results in decreased expression of MIR1927 mRNA (PMID 30090456)
- [Particulate Matter co-treated with Sulfur Dioxide co-treated with Nitrogen Dioxide] results in increased expression of MIR205 mRNA (PMID 30090456)
- [Particulate Matter co-treated with Sulfur Dioxide co-treated with Nitrogen Dioxide] results in decreased expression of MIR3070B mRNA (PMID 30090456)
- [Particulate Matter co-treated with Sulfur Dioxide co-treated with Nitrogen Dioxide] results in decreased expression of MIR3095 mRNA (PMID 30090456)
- [Particulate Matter co-treated with Sulfur Dioxide co-treated with Nitrogen Dioxide] results in increased expression of MIR30E mRNA (PMID 30090456)
- [Particulate Matter co-treated with Sulfur Dioxide co-treated with Nitrogen Dioxide] results in decreased expression of MIR338 mRNA (PMID 30090456)
- [Particulate Matter co-treated with Sulfur Dioxide co-treated with Nitrogen Dioxide] results in increased expression of MIR34B mRNA (PMID 30090456)
- [Particulate Matter co-treated with Sulfur Dioxide co-treated with Nitrogen Dioxide] results in decreased expression of MIR374C mRNA (PMID 30090456)
- [Particulate Matter co-treated with Sulfur Dioxide co-treated with Nitrogen Dioxide] results in decreased expression of MIR375 mRNA (PMID 30090456)
- [Particulate Matter co-treated with Sulfur Dioxide co-treated with Nitrogen Dioxide] results in decreased expression of MIR425 mRNA (PMID 30090456)
- [Particulate Matter co-treated with Sulfur Dioxide co-treated with Nitrogen Dioxide] results in increased expression of MIR434 mRNA (PMID 30090456)
- [Particulate Matter co-treated with Sulfur Dioxide co-treated with Nitrogen Dioxide] results in decreased expression of MIR450B mRNA (PMID 30090456)
- [Particulate Matter co-treated with Sulfur Dioxide co-treated with Nitrogen Dioxide] results in decreased expression of MIR500 mRNA (PMID 30090456)
- [Particulate Matter co-treated with Sulfur Dioxide co-treated with Nitrogen Dioxide] results in decreased expression of MIR504 mRNA (PMID 30090456)
- [Particulate Matter co-treated with Sulfur Dioxide co-treated with Nitrogen Dioxide] results in decreased expression of MIR674 mRNA (PMID 30090456)
- [Particulate Matter co-treated with Sulfur Dioxide co-treated with Nitrogen Dioxide] results in decreased expression of MIRLET7E mRNA (PMID 30090456)
- [Particulate Matter co-treated with Sulfur Dioxide co-treated with Nitrogen Dioxide] results in decreased expression of NOS3 protein (PMID 30090456)
- [Particulate Matter co-treated with Sulfur Dioxide co-treated with Nitrogen Dioxide] results in decreased expression of OPA1 protein (PMID 27521637)
- glyceryl 2-arachidonate inhibits the reaction [Sulfur Dioxide results in decreased expression of PPARG protein] (PMID 26209559)
- JZL 184 inhibits the reaction [Sulfur Dioxide results in decreased expression of PPARG protein] (PMID 26209559)
- PPARG protein affects the reaction [glyceryl 2-arachidonate inhibits the reaction [Sulfur Dioxide results in increased expression of PTGS2 protein]] (PMID 26209559)
- PPARG protein affects the reaction [glyceryl 2-arachidonate inhibits the reaction [Sulfur Dioxide results in increased phosphorylation of RELA protein]] (PMID 26209559)
- [Air Pollutants results in increased abundance of [Carbon Monoxide co-treated with Nitrogen Oxides co-treated with Sulfur Dioxide]] which results in increased expression of PRG2 mRNA (PMID 29621558)
- 2-chloro-5-nitrobenzanilide inhibits the reaction [glyceryl 2-arachidonate inhibits the reaction [Sulfur Dioxide results in increased expression of PTGS2 protein]] (PMID 26209559)
- glyceryl 2-arachidonate inhibits the reaction [Sulfur Dioxide results in increased expression of PTGS2 protein] (PMID 26209559)
- JZL 184 inhibits the reaction [Sulfur Dioxide results in increased expression of PTGS2 protein] (PMID 26209559)
- Rimonabant inhibits the reaction [glyceryl 2-arachidonate inhibits the reaction [Sulfur Dioxide results in increased expression of PTGS2 protein]] (PMID 26209559)
- Rimonabant inhibits the reaction [JZL 184 inhibits the reaction [Sulfur Dioxide results in increased expression of PTGS2 protein]] (PMID 26209559)
- 2-chloro-5-nitrobenzanilide inhibits the reaction [glyceryl 2-arachidonate inhibits the reaction [Sulfur Dioxide results in increased phosphorylation of RELA protein]] (PMID 26209559)
- glyceryl 2-arachidonate inhibits the reaction [Sulfur Dioxide results in increased phosphorylation of RELA protein] (PMID 26209559)
- JZL 184 inhibits the reaction [Sulfur Dioxide results in increased phosphorylation of RELA protein] (PMID 26209559)
- Rimonabant inhibits the reaction [JZL 184 inhibits the reaction [Sulfur Dioxide results in increased phosphorylation of RELA protein]] (PMID 26209559)
- [Sulfur Dioxide co-treated with sodium arsenite] results in decreased expression of SHBG mRNA (PMID 30195209)
- [Air Pollutants results in increased abundance of [Carbon Monoxide co-treated with Nitrogen Oxides co-treated with Sulfur Dioxide]] which results in increased expression of SOSTDC1 mRNA (PMID 29621558)
- [Sulfur Dioxide co-treated with sodium arsenite] results in decreased expression of STAR mRNA (PMID 30195209)
- [Air Pollutants results in increased abundance of [Carbon Monoxide co-treated with Nitrogen Oxides co-treated with Sulfur Dioxide]] which results in increased expression of TNFSF4 mRNA (PMID 29621558)
- [Particulate Matter co-treated with Sulfur Dioxide co-treated with Nitrogen Dioxide] results in increased expression of TRP53 protein (PMID 27521637)

Effects on cell and tissue processes:
- [Particulate Matter co-treated with Sulfur Dioxide co-treated with Nitrogen Dioxide] results in increased apoptotic chromosome condensation, in Brain, Neurons (PMID 27521637)
- sodium arsenite promotes the reaction [Sulfur Dioxide results in increased apoptotic process], in Testis (PMID 30195209)
- Sulfur Dioxide promotes the reaction [sodium arsenite results in increased apoptotic process], in Testis (PMID 30195209)
- Sulfur Dioxide results in increased apoptotic process, in Testis (PMID 30195209)
- [Particulate Matter co-treated with Sulfur Dioxide co-treated with Nitrogen Dioxide] results in increased ATP metabolic process, in Brain (PMID 27521637)
- [[Particulate Matter co-treated with Sulfur Dioxide co-treated with Nitrogen Dioxide] results in increased ATP metabolic process] which results in decreased abundance of Adenosine Triphosphate, in Brain (PMID 27521637)
- [sodium arsenite co-treated with Sulfur Dioxide] affects drinking behavior (PMID 30195209)
- [sodium arsenite co-treated with Sulfur Dioxide] affects feeding behavior (PMID 30195209)
- Sulfur Dioxide results in increased hydrogen peroxide biosynthetic process, in Testis (PMID 30195209)
- [Air Pollutants results in increased abundance of [Carbon Monoxide co-treated with Nitrogen Oxides co-treated with Sulfur Dioxide]] which results in increased inflammatory response, in Bronchi, Epithelial Cells (PMID 29621558)
- sodium arsenite promotes the reaction [Sulfur Dioxide results in increased lipid catabolic process], in Testis (PMID 30195209)
- Sulfur Dioxide promotes the reaction [sodium arsenite results in increased lipid catabolic process], in Testis (PMID 30195209)
- Sulfur Dioxide results in increased lipid catabolic process, in Testis (PMID 30195209)
- [Particulate Matter co-treated with Sulfur Dioxide co-treated with Nitrogen Dioxide] results in increased negative regulation of multicellular organism growth, in Body Regions (PMID 27521637)
- [Particulate Matter co-treated with Sulfur Dioxide co-treated with Nitrogen Dioxide] results in increased negative regulation of organ growth, in Brain (PMID 27521637)
- [Particulate Matter co-treated with Sulfur Dioxide co-treated with Nitrogen Dioxide] results in increased positive regulation of cellular extravasation, in Brain, Leukocytes (PMID 27521637)
- 2-chloro-5-nitrobenzanilide inhibits the reaction [JZL 184 inhibits the reaction [Sulfur Dioxide results in increased positive regulation of excitatory postsynaptic potential]], in Hippocampus (PMID 26209559)
- CNR1 protein affects the reaction [JZL 184 inhibits the reaction [Sulfur Dioxide results in increased positive regulation of excitatory postsynaptic potential]], in Hippocampus (PMID 26209559)
- JZL 184 inhibits the reaction [Sulfur Dioxide results in increased positive regulation of excitatory postsynaptic potential], in Hippocampus (PMID 26209559)
- N-(2-cyclohexyloxy-4-nitrophenyl)methanesulfonamide inhibits the reaction [Sulfur Dioxide results in increased positive regulation of excitatory postsynaptic potential], in Hippocampus (PMID 26209559)
- PPARG protein affects the reaction [JZL 184 inhibits the reaction [Sulfur Dioxide results in increased positive regulation of excitatory postsynaptic potential]], in Hippocampus (PMID 26209559)
- Rimonabant inhibits the reaction [JZL 184 inhibits the reaction [Sulfur Dioxide results in increased positive regulation of excitatory postsynaptic potential]], in Hippocampus (PMID 26209559)
- Sulfur Dioxide results in increased positive regulation of excitatory postsynaptic potential, in Hippocampus (PMID 26209559)
- [Particulate Matter co-treated with Sulfur Dioxide co-treated with Nitrogen Dioxide] results in increased positive regulation of necrotic cell death, in Brain, Neurons (PMID 27521637)
- CNR1 protein affects the reaction [glyceryl 2-arachidonate inhibits the reaction [Sulfur Dioxide results in increased positive regulation of neuron apoptotic process]], in Hippocampus (PMID 26209559)
- CNR1 protein affects the reaction [JZL 184 inhibits the reaction [Sulfur Dioxide results in increased positive regulation of neuron apoptotic process]], in Hippocampus (PMID 26209559)
- glyceryl 2-arachidonate inhibits the reaction [Sulfur Dioxide results in increased positive regulation of neuron apoptotic process], in Hippocampus (PMID 26209559)
- JZL 184 inhibits the reaction [Sulfur Dioxide results in increased positive regulation of neuron apoptotic process], in Hippocampus (PMID 26209559)
- Rimonabant inhibits the reaction [JZL 184 inhibits the reaction [Sulfur Dioxide results in increased positive regulation of neuron apoptotic process]], in Hippocampus (PMID 26209559)
- Sulfur Dioxide results in increased positive regulation of neuron apoptotic process, in Hippocampus (PMID 26209559)
- [Sulfur Dioxide co-treated with sodium arsenite] results in decreased spermatogenesis, in Testis (PMID 30195209)
- Sulfur Dioxide results in decreased spermatogenesis, in Testis (PMID 30195209)
- [Sulfur Dioxide co-treated with sodium arsenite] results in decreased superoxide dismutase activity, in Testis (PMID 30195209)
- Sulfur Dioxide results in decreased superoxide dismutase activity, in Testis (PMID 30195209)
- [Sulfur Dioxide co-treated with sodium arsenite] results in decreased testosterone biosynthetic process, in Serum (PMID 30195209)
